# GLS gain-of-function mutation
KEGG variant 2744v2, Homo sapiens
Type: Gain of function
Gene: GLS  glutaminase kidney isoform, mitochondrial isoform 1 precursor

Variations:
  mutations; OmimVar: 138280

Networks:
  Neuroactive ligand signaling (nt06544)

Diseases:
  CASGID syndrome (H02847)

References:
  Rumping L et al. GLS hyperactivity causes glutamate excess, infantile cataract and profound developmental delay. Hum Mol Genet 28:96-104 (2019) doi:10.1093/hmg/ddy330
